MAOA (Homo sapiens): relations recorded in HumanCyc
These relations were computed from reaction records, so a cited paper may support only one of the underlying steps.

MAOA catalyses a step that follows the step catalysed by AOC1 [PMID 8144586, 11812236]; DBH [PMID 567644, 8920635, 9653080, 11812236, 14416204, 15035803]; SLC6A2 [PMID 2008212, 8211186, 8920635, 9653080, 10684912, 11812236 and 2 more]; SLC6A3 [PMID 6408492, 8920635, 9653080, 10889531, 11719704, 11812236 and 13 more]; SLC6A4 [PMID 2764901, 6408492, 7681602, 8211186, 8920635, 9653080 and 6 more].
MAOA catalyses a step that precedes the step catalysed by AOC2 [PMID 11812236]; AOC3 [PMID 8920635, 9131641, 9653080, 11136547, 11812236, 14715500 and 1 more]; AOX1 [PMID 8920635, 9653080, 11134050, 11306106, 11812236, 14709625 and 1 more]; BZW1 [PMID 11812236]; CAT [PMID 1657986, 3996536, 4156831, 8255365, 8920635, 9653080 and 11 more]; CPS1 [PMID 3996536, 4156831, 6249820, 7248316, 11134050, 11812236]; EPX [PMID 3996536, 4156831, 8255365, 8920635, 9653080, 9924972 and 8 more]; GLUL [PMID 2764901, 3996536, 4156831, 6408492, 8255365, 8551033 and 13 more]; GMPR [PMID 3996536, 4156831, 11134050, 11812236]; GMPR2 [PMID 3996536, 4156831, 11134050, 11812236]; GNPDA1 [PMID 3996536, 4156831, 11134050, 11812236]; GNPDA2 [PMID 3996536, 4156831, 11134050, 11812236]; GPX1 [PMID 807573, 2764901, 3457020, 3996536, 4156831, 4398930 and 12 more]; GPX2 [PMID 807573, 2764901, 3457020, 3996536, 4156831, 4398930 and 22 more]; GPX3 [PMID 3619451, 3668526, 3996536, 4156831, 11134050, 11812236]; GPX5 [PMID 3996536, 4156831, 11134050, 11812236]; GPX6 [PMID 3996536, 4156831, 11134050, 11812236]; GPX7 [PMID 3996536, 4156831, 11134050, 11812236, 22157330]; GPX8 [PMID 3996536, 4156831, 11134050, 11812236]; LPO [PMID 3996536, 4156831, 11134050, 11812236]; PRDX1 [PMID 2764901, 3996536, 4156831, 4398930, 6408492, 8211186 and 9 more]; PRDX2 [PMID 2764901, 3996536, 4156831, 4398930, 6408492, 8211186 and 6 more]; PXDN [PMID 3996536, 4156831, 11134050, 11812236]; PXDNL [PMID 3996536, 4156831, 11134050, 11812236]; TPO [PMID 3996536, 4156831, 11134050, 11812236].
MAOA controls production of aldehyde [PMID 11812236]; primary amine [PMID 11812236].